Pathway figure: Molecular activity of cannabidiol in the regulation of Nrf2 system interacting with NFKB pathway under oxidative stress
Paper: The molecular activity of cannabidiol in the regulation of Nrf2 system interacting with NF-κB pathway under oxidative stress. Sinemyiz Atalay Ekiner, et al. Redox Biol. 2022 Nov;57:102489. PMC9535304, F4
Automatic matches of the figure's words to Homo sapiens gene names (unchecked): GPR55, RAC1, TRAF6, KEAP1, HDAC3, MAFK

Caption: Cannabidiol (CBD)-modulated proteins in the Nrf2 - NF-κB (p65 and p62) crosstalk. Nrf2 and p65 can negatively affect each other's transcriptional activities by decreasing their interactions with CBP/p300. On the other hand, Keap1 can interact with IκBβ and promote its proteasomal degradation. Moreover, p62, can promote Nrf2 activation and also NF-κB activity by stimulation of TRAF6, PKCζ, RIP1 and IKKγ. (the dark green or soft-green arrows are used for CBD-mediated increase or decrease in the level of proteins, respectively; the black or end-cut arrows are used for up-regulation and down-regulation of activity; glycogen synthase kinase-3, GSK3; CREB-binding protein (CBP); histone deacetylase-3, HDAC3; inhibitor of nuclear factor kappa B -α and –β, IκBα and IκBβ; G protein-coupled receptor 55, GPR55; IκB kinase complex, IKK; NF-κB - essential modulator, NEMO; small GTP-binding protein, Rac1; heme oxygenase-1, HMOX1; TNF-α receptor-associated factor 6, TRAF6; protein kinase C-zeta, PKCζ; receptor-interacting protein, RIP1; reactive oxygen species, ROS)A. Regulatory feedback loop between p62 and Nrf2 B. The antagonistic effect between Nrf2 and p65. (For interpretation of the references to color in this figure legend, the reader is referred to the Web version of this article.)
